C1x-C1y:*-C1z:C1x+C1y-C6a+C1y; C1x-C6a:C1z+*+*-*+O6a+O6a:C1x-C1y; C1z-C1z:C1x+*-*+C1y:C1x+C1x+C1y-C1x+C1x+C1y
KEGG reaction class RC03041 (atom-type changes at the reaction centre, the different atoms and the matched atoms)

Substrate-product pairs
- Gibberellin A12 / Kaur-16-en-18-oic acid

Reactions
- Kaur-16-en-18-oic acid + 3 [Reduced NADPH---hemoprotein reductase] + 3 Oxygen <=> Gibberellin A12 + 3 [Oxidized NADPH---hemoprotein reductase] + 4 H2O (R10067)

Orthologs
- ent-kaurenoic acid monooxygenase [EC:1.14.14.107] (K04123)
